a 2-methyl-branched fatty aldehyde (cpd39895) in ModelSEED biochemistry

formula C3H5OR, charge 0; SMILES *C(C)C=O

Synonyms: 2-methyl-branched fatty aldehyde; 2-methyl-branched fatty aldehydes; alpha-methyl fatty aldehyde; alpha-methyl fatty aldehydes

ChEBI 49188

Formed in:
- a 2-hydroxy-3-methyl fatty acyl-CoA <=> Formyl-CoA + a 2-methyl-branched fatty aldehyde (rxn49680)
Consumed in:
- H2O + NAD + a 2-methyl-branched fatty aldehyde <=> NADH + H+ + 2-Arylpropionate (rxn51841)